MirhakkakSchaeuble2021 - a Candida albicans genome-scale metabolic model reconstruction (BioModels MODEL2110210002): Reactions with no subsystem (part 1 of 17)
Organism: Candida albicans
3082 reactions and 770 genes.

- FAD <-> AMP + riboflavin cyclic-4',5'-phosphate in the cytosol. FAD AMP-lyase (cyclic-FMN-forming), no gene assigned.
- NADH + crotonate -> NAD(+) + butyrate in the cytosol. butanoate:NAD+ delta2-oxidoreductase, no gene assigned.
- NAD(+) + (s)-3-hydroxypalmitoyl-coa -> NADH + 3-oxopalmitoyl-CoA in the cytosol. ry130YCM606, no gene assigned.
- 5 CoA + 11 3-oxopalmitoyl-CoA -> 6 H2O + 4 acetyl-CoA + 12 trans-tetradec-2-enoyl-CoA in the cytosol. ry151YCM606, no gene assigned.
- acetyl-CoA + carboxybiotin-carboxyl-carrier protein -> malonyl-CoA + Holo-[carboxylase] in the cytosol. R599ANIGERR04386, no gene assigned.
- malonyl-CoA + Acyl-carrier protein -> CoA + Malonyl-[acyl-carrier protein] in the cytosol. r0721YCM606R01626, encoded by (FAS1 [CAALFM_C500190CA] and FAS2 [CAALFM_C304830CA]) or CAALFM_CR04240CA.
- 2 NADPH + 5 Acyl-[acp] + 2 Malonyl-[acyl-carrier protein] -> 5 B00002 + 2 NADP(+) + 5 CO2 + 6 Acyl-carrier protein + Hexadecenoyl-[acp] in the cytosol. r893ANIDULANS, encoded by FAS2 [CAALFM_C304830CA] or CAALFM_CR00710CA.
- 2 B00002 + 2 H2O + 2,3-Dehydroacyl-CoA + 3 Monoacylglycerol <-> CoA + 3 1,2-Diacyl-sn-glycerol in the cytosol. 2,3-Dehydroacyl-CoA:2-acylglycerol O-acyltransferase, no gene assigned.
- CTP + 1,2-Diacyl-sn-glycerol <-> CDP + phosphatidate in the cytosol. CTP:1,2-diacyl-sn-glycerol 3-phosphotransferase, encoded by CAALFM_C200790CA.
- AMP + CTP <-> ADP + CDP in the cytosol. R530ANIGER, encoded by HBR1 [CAALFM_C100340WA] or ADK1 [CAALFM_C601910WA].
- H2O + CDP -> phosphate + CMP in the cytosol. r0792YCM606R00514, encoded by CAALFM_C406230CA.
- ATP + CDP -> ADP + CTP in the cytosol. r0795YCM606R00570, encoded by YNK1 [CAALFM_C502890WA].
- CTP + tRNA with a 3' cytidine <-> diphosphate + tRNA with a 3' CC in the cytosol. CTP:tRNA cytidylyltransferase, no gene assigned.
- ATP + tRNA with a 3' CC <-> diphosphate + tRNA with a 3' CCA end in the cytosol. ATP:tRNA adenylyltransferase, no gene assigned.
- 5 H2O + 12 ATP + 2 CTP + 6 tRNA precursor <-> 6 B00002 + 15 diphosphate + 6 tRNA with a 3' CCA end in the cytosol. CTP,CTP,ATP:tRNA cytidylyl,cytidylyl,adenylyltransferase, no gene assigned.
- B00002 + 2 H2O + 1-(1-Alkenyl)-sn-glycero-3-phosphoethanolamine <-> 2 aldehyde + sn-glycero-3-Phosphoethanolamine in the cytosol. 1-(1-alkenyl)-sn-glycero-3-phosphoethanolamine aldehydohydrolase, no gene assigned.
- H2O + NAD(+) + aldehyde <-> NADH + a carboxylate in the cytosol. ALDHDEHYDROGRXNMetaCyc, encoded by CAALFM_C100410CA or ALD5 [CAALFM_C202970CA] or CAALFM_C702010CA.
- 2 H2O + nitrile <-> NH3 + a carboxylate in the cytosol. N3465465461RXNMetaCyc, no gene assigned.
- 1-hydroxyalkyl-sn-glycerol <-> aldehyde + glycerol in the cytosol. rxn11883, no gene assigned.
- H2O + 1-(sn-glycero-3-phospho)-1D-myo-inositol <-> glycerol + 1D-myo-inositol 1-phosphate in the cytosol. sn-Glycero-3-phospho-1-inositol inositolphosphohydrolase, no gene assigned.
- ATP + glycerol -> ADP + sn-glycerol 3-phosphate in the cytosol. r0488YCM606R00847, encoded by GUT1 [CAALFM_CR05220CA].
- CTP + sn-glycerol 3-phosphate -> diphosphate + CDP-glycerol in the cytosol. CTP:sn-glycerol-3-phosphate cytidylyltransferase, no gene assigned.
- H2O + CDP-glycerol -> CMP + sn-glycerol 3-phosphate in the cytosol. CDPglycerol phosphoglycerohydrolase, no gene assigned.
- acyl-CoA + sn-glycerol 3-phosphate -> CoA + 1-acyl-sn-glycerol 3-phosphate in the cytosol. acyl-CoA:sn-glycerol-3-phosphate 1-O-acyltransferase, encoded by SCT2 [CAALFM_C202890WA] or SCT1 [CAALFM_C300820WA].
- H2O + 1-acyl-sn-glycerol 3-phosphate -> phosphate + 1-monoglycerides in the cytosol. ry1102YCM606, no gene assigned.
- 7 1-monoglycerides -> 7 B00002 + 14 H2O + 4 glycerol + palmitate in the cytosol. ry1170YCM606, encoded by CAALFM_C109980CA or CAALFM_C702140WA.
- 2 B00002 + H2O + 2 NADPH + 2 acetyl-CoA + malonyl-CoA -> 2 NADP(+) + 3 CoA + CO2 + 2 Higher fatty acid in the cytosol. acyl-CoA:malonyl-CoA C-acyltransferase(decarboxylating, oxoacyl- and enoyl-reducing and thioester-hydrolysing), no gene assigned.
- H2O + NADP(+) + 3,4-dihydroxyphenylacetaldehyde -> NADPH + 3,4-dihydroxyphenylacetate in the cytosol. 3,4-Dihydroxyphenylacetaldehyde:NADP+ oxidoreductase, encoded by CAALFM_CR04870CA.
- NADP(+) + L-allothreonine <-> NADPH + L-2-amino-3-oxobutanoate in the cytosol. r0676YCM606, encoded by CAALFM_C401510WA.
- NADP(+) + isocitrate <-> NADPH + Oxalosuccinate in the cytosol. r69iLC915R01899, encoded by IDP2 [CAALFM_CR02360WA] or IDP1 [CAALFM_C205890CA].
- Oxalosuccinate -> CO2 + 2-oxoglutarate in the cytosol. r67iLC915R00268, encoded by IDP2 [CAALFM_CR02360WA] or IDP1 [CAALFM_C205890CA].
- CO2 + succinate + deacetylcephalosporin-C <-> oxygen + 2-oxoglutarate + deacetoxycephalosporin C in the cytosol. deacetoxycephalosporin C hydroxylase, no gene assigned.
- 2-oxoglutarate + putrescine <-> H2O + L-glutamate + 1-pyrroline in the cytosol. putrescine:2-oxoglutarate aminotransferase, no gene assigned.
- H2O + NAD(+) + L-glutamate <-> NADH + 2-oxoglutarate + NH3 in the cytosol. r0470YCM606R00243, encoded by GDH2 [CAALFM_C207900WA].
- oxygen + 2-oxoglutarate + naringenin -> CO2 + succinate + (+)-dihydrokaempferol in the cytosol. r115iLC915R02444, no gene assigned.
- 6 glycolate <-> 4 H2O + 2 CO2 + acetate + 2 succinate in the cytosol. RXN1744MetaCyc, no gene assigned.
- ATP + acetate -> diphosphate + 5'-Acetylphosphoadenosine in the cytosol. ATP:acetate adenylyltransferase, encoded by ACS1 [CAALFM_C210350CA] or ACS2 [CAALFM_C104290CA].
- CoA + 5'-Acetylphosphoadenosine -> AMP + acetyl-CoA in the cytosol. acetyl adenylate:CoA acetyltransferase, encoded by ACS1 [CAALFM_C210350CA] or ACS2 [CAALFM_C104290CA].
- acetyl-CoA + propionyl-CoA <-> CoA + beta-ketovaleryl-CoA in the cytosol. RXN12561MetaCyc, encoded by POT1-2 [CAALFM_C200780WA] or FOX3 [CAALFM_C301460CA] or POT1 [CAALFM_CR00150CA].
- CoA + 4-methyl-3-oxoadipyl-CoA <-> acetyl-CoA + methylsuccinyl-CoA in the cytosol. RXN10086MetaCyc, no gene assigned.
- CoA + 2-methylacetoacetyl-CoA <-> acetyl-CoA + propionyl-CoA in the cytosol. r819AORYZAER00927, encoded by POT1-2 [CAALFM_C200780WA] or FOX3 [CAALFM_C301460CA] or POT1 [CAALFM_CR00150CA].
- acetyl-CoA + salutaridinol <-> CoA + 7-O-acetylsalutaridinol in the cytosol. Acetyl-CoA:salutaridinol 7-O-acetyltransferase, no gene assigned.
- 7-O-acetylsalutaridinol <-> acetate + thebaine in the cytosol. rxn11618, no gene assigned.
- NADPH + oxygen + 17alpha-Hydroxy-4-pregnene-3,20-dione <-> H2O + NADP(+) + acetate + androst-4-ene-3,17-dione in the cytosol. rxn11740, no gene assigned.
- NADP(+) + beta-D-glucose -> NADPH + D-glucono-1,5-lactone in the cytosol. r73iLC915R01521, no gene assigned.
- NADP(+) + morphine <-> NADPH + morphinone in the cytosol. morphine:NAD(P)+ 6-oxidoreductase, no gene assigned.
- oxygen + 2-oxoglutarate + oripavine <-> CO2 + succinate + formaldehyde + morphinone in the cytosol. Oripavine,2-oxoglutarate:oxygen oxidoreductase (6-O-demethylating), no gene assigned.
- D-threo-isocitrate <-> succinate + glyoxylate in the cytosol. ISOCITCLEAVRXNMetaCyc, encoded by ICL1 [CAALFM_C104500WA].
- oxygen + 2-oxoglutarate + leucocyanidin <-> H2O + CO2 + succinate + cis-Dihydroquercetin in the cytosol. leucocyanidin,2-oxoglutarate:oxygen oxidoreductase, no gene assigned.
- O-succinyl-L-homoserine + selenocysteine <-> succinate + L-selenocystathionine in the cytosol. O-Succinyl-L-homoserine succinate-lyase (adding cysteine), encoded by STR2 [CAALFM_C103760CA] or CAALFM_CR09010CA.
- oxygen + 2-oxoglutarate + Procollagen L-proline <-> CO2 + succinate + Procollagen trans-4-hydroxy-L-proline in the cytosol. Procollagen-L-proline,2-oxoglutarate:oxygen oxidoreductase (4-hydroxylating), no gene assigned.
- oxygen + 2-oxoglutarate + (+)-taxifolin <-> H2O + CO2 + succinate + quercetin in the cytosol. dihydroflavonol,2-oxoglutarate:oxygen oxidoreductase, no gene assigned.
- succinyl-CoA + (S)-citramalate <-> succinate + (3S)-citramalyl-CoA in the cytosol. succinyl-CoA:(S)-citramalate CoA-transferase, no gene assigned.
- L-cysteine + O-succinyl-L-homoserine <-> succinate + L-cystathionine in the cytosol. r0815YCM606R03260, encoded by STR2 [CAALFM_C103760CA] or CAALFM_CR09010CA.
- oxygen + 2-oxoglutarate + Protein N6,N6-dimethyl-L-lysine <-> CO2 + succinate + formaldehyde + Protein N6-methyl-L-lysine in the cytosol. protein-N6,N6-dimethyl-L-lysine,2-oxoglutarate:oxygen oxidoreductase, encoded by CAALFM_CR00750CA.
- succinate + Ubiquinone -> fumarate + ubiquinol in the cytosol. r1021YCM606R02164, encoded by SDH2 [CAALFM_CR05180CA] and SDH12 [CAALFM_C406610CA] and SDH1 [CAALFM_C105260CA].
- canavaninosuccinate <-> fumarate + L-canavanine in the cytosol. RXN22MetaCyc, encoded by ARG4 [CAALFM_C703570WA].
- N-(L-Arginino)succinate <-> L-arginine + fumarate in the cytosol. r0207YCM606R01086, encoded by ARG4 [CAALFM_C703570WA].
- oxygen + L-arginine -> H2O + CO2 + 4-guanidinobutanamide in the cytosol. L-Arginine:oxygen 2-oxidoreductase (decarboxylating), no gene assigned.
- H2O + 4-guanidinobutanamide -> 4-guanidinobutanoate + NH3 in the cytosol. r0199YCM606R03180, encoded by CAALFM_C602660CA or CAALFM_C701670WA or CAALFM_C702920WA.
- 4-guanidinobutanoate + H2O -> urea + gamma-aminobutyrate in the cytosol. GUANIDINOBUTYRASEMetaCyc, no gene assigned.
- ATP + urea + bicarbonate -> ADP + phosphate + urea-1-carboxylate in the cytosol. r1075YCM606R00774, encoded by DUR1,2 [CAALFM_C104660WA].
- H2O + urea-1-carboxylate -> 2 CO2 + 2 NH3 in the cytosol. ALLOPHANATEHYDROLASERXNMetaCyc, encoded by DUR1,2 [CAALFM_C104660WA].
- H2O + biuret <-> CO2 + urea + NH3 in the cytosol. Biuret amidohydrolase, no gene assigned.
- H2O + D-2-Amino-5-guanidinovaleric acid <-> urea + D-ornithine in the cytosol. D-Arginine amidinohydrolase, no gene assigned.
- H2O + allantoate <-> urea + (-)-ureidoglycolate in the cytosol. R516ANIGERR02422, encoded by CAALFM_C200630CA.
- H2O + agmatine <-> urea + putrescine in the cytosol. r612AORYZAER01157, encoded by AFP99 [CAALFM_C304200WA] or CAALFM_C601680CA.
- H2O + L-canavanine <-> urea + L-canaline in the cytosol. arginase, encoded by CAR1 [CAALFM_C504490CA].
- urea + 2-keto-ornithine <-> H2O + 2-ketoarginine in the cytosol. rxn02327, no gene assigned.
- 2-ketoarginine <-> CO2 + 4-guanidinobutyraldehyde in the cytosol. 2-oxo-5-Guanidinopentanoate carboxy-lyase, no gene assigned.
- H2O + urea <-> CO2 + 2 NH3 in the cytosol. UREASERXNMetaCyc, no gene assigned.
- L-homoserine + NH3 <-> L-canaline in the cytosol. RXN25MetaCyc, no gene assigned.
- H2O + oxygen + putrescine -> H2O2 + 4-aminobutanal + NH3 in the cytosol. Putrescine:oxygen oxidoreductase (deaminating), no gene assigned.
- H2O + NAD(+) + 4-aminobutanal -> NADH + gamma-aminobutyrate in the cytosol. r0201YCM606R02549, encoded by CAALFM_C100410CA or ALD5 [CAALFM_C202970CA] or CAALFM_C702010CA.
- H2O + gamma-Aminobutyryl histidine <-> L-histidine + gamma-aminobutyrate in the cytosol. alpha-Aminobutyryl histidine hydrolase, no gene assigned.
- L-histidine -> CO2 + histamine in the cytosol. R393ANIGERR01167, no gene assigned.
- H2O + oxygen + histamine -> H2O2 + NH3 + imidazole acetaldehyde in the cytosol. 1H-Imidazole-4-ethanamine:oxygen oxidoreductase (deaminating) (copper-containing), no gene assigned.
- H2O + NAD(+) + imidazole acetaldehyde -> NADH + 4-imidazoleacetate in the cytosol. Imidazole acetaldehyde:NAD+ oxidoreductase, encoded by CAALFM_C100410CA or ALD5 [CAALFM_C202970CA] or CAALFM_C702010CA.
- 2-oxoglutarate + L-histidine <-> L-glutamate + imidazole-pyruvate in the cytosol. L-histidine:2-oxoglutarate aminotransferase, no gene assigned.
- L-glutamate + (S)-Methylmalonate semialdehyde -> 2-oxoglutarate + (S)-3-amino-2-methylpropanoate in the cytosol. L-3-Amino-isobutanoate:2-oxoglutarate aminotransferase, encoded by UGA11 [CAALFM_C203640WA] or UGA1 [CAALFM_C204190CA].
- 2-oxoglutarate + L,L-diaminopimelate -> H2O + L-glutamate + (S)-2,3,4,5-tetrahydrodipicolinate in the cytosol. LL-2,6-diaminoheptanedioate:2-oxoglutarate aminotransferase, no gene assigned.
- 7 ATP + 6 L-glutamate + 4 transfer RNA -> 2 H2O + 8 diphosphate + AMP + 6 L-glutamyl-tRNA(Glu) in the cytosol. r703AORYZAE, encoded by GUS1 [CAALFM_C700620WA] or CAALFM_CR03110WA.
- H2O + R-S-Glutathione <-> L-glutamate + R-S-alanylglycine in the cytosol. (5-Glutamyl)-peptide:amino-acid 5-glutamyltransferase, encoded by CIS2 [CAALFM_C100550WA] or ECM38 [CAALFM_C403540CA].
- 2-oxoglutarate + L-cysteine <-> L-glutamate + 3-mercaptopyruvate in the cytosol. L-Cysteine:2-oxoglutarate aminotransferase, encoded by AAT22 [CAALFM_C401200CA] or AAT21 [CAALFM_CR07620WA].
- H2O + glycyl-L-glutamate <-> L-glutamate + glycine in the cytosol. RXN06984MetaCyc, no gene assigned.
- L-glutamate + glyoxylate -> 2-oxoglutarate + glycine in the cytosol. Glycine:2-oxoglutarate aminotransferase, no gene assigned.
- 2-oxoglutarate + thiamin diphosphate -> CO2 + 3-Carboxy-1-hydroxypropyl-ThPP in the cytosol. r172iLC915R00621, no gene assigned.
- Enzyme N6-(lipoyl)lysine + 3-Carboxy-1-hydroxypropyl-ThPP -> thiamin diphosphate + [Dihydrolipoyllysine-residue succinyltransferase] S-succinyldihydrolipoyllysine in the cytosol. r173iLC915R03316, encoded by KGD1 [CAALFM_C300880WA].
- thiamin diphosphate + (2S)-2-hydroxy-2-methyl-3-oxobutanoate <-> pyruvate + 2-(alpha-Hydroxyethyl)thiamine diphosphate in the cytosol. (S)-2-Acetolactate pyruvate-lyase (carboxylating), encoded by ILV2 [CAALFM_C302320WA].
- pyruvate + D-Amino acid <-> L-alanine + 2-Oxo acid in the cytosol. D-alanine:2-oxo acid aminotransferase, no gene assigned.
- ATP + transfer RNA + L-alanine -> diphosphate + AMP + L-Alanyl-tRNA in the cytosol. r584AORYZAE, encoded by ALA1 [CAALFM_C603720WA].
- H2O + UDP-N-acetylmuramoyl-L-alanyl-D-glutamyl-6-carboxy-L-lysyl-D-alanyl-D-alanine <-> L-alanine + UDP-N-acetylmuramoyl-L-alanyl-D-gamma-glutamyl-meso-2,6-diaminoheptanedioate-D-alanine in the cytosol. N34644617468RXNMetaCyc, no gene assigned.
- H2O + L-Ala-L-Glu <-> L-glutamate + L-alanine in the cytosol. RXN06981MetaCyc, no gene assigned.
- 2-oxoglutarate + N2-succinyl-L-ornithine <-> L-glutamate + N2-succinyl-L-glutamate 5-semialdehyde in the cytosol. N2-succinyl-L-ornithine:2-oxoglutarate 5-aminotransferase, no gene assigned.
- ATP + L-glutamate -> ADP + L-Glutamyl 5-phosphate in the cytosol. r0468YCM606R00239, encoded by PRO1 [CAALFM_CR10580WA].
- NADPH + L-Glutamyl 5-phosphate -> NADP(+) + phosphate + L-Glutamate 5-semialdehyde in the cytosol. r0473YCM606R03313, encoded by PRO2 [CAALFM_C307220CA].
- NADPH + oxygen + aflatoxin B1 <-> H2O + NADP(+) + Aflatoxin Q1 in the cytosol. R09404, encoded by (COQ6 [CAALFM_C103550CA] and CAALFM_C501290CA) or (DIT2 [CAALFM_CR04630CA] and DIT1 [CAALFM_CR04640WA]).
- NADPH + (+)-dihydrokaempferol <-> NADP(+) + cis-3,4-Leucopelargonidin in the cytosol. r38iLC915R03123, no gene assigned.
- 3 NADPH + 3 oxygen + ent-kaurene <-> 4 H2O + 3 NADP(+) + ent-kaur-16-en-19-oate in the cytosol. ent-kaur-16-ene,NADPH:oxygen oxidoreductase (hydroxylating), no gene assigned.
- NADPH + oxygen + 4-hydroxyphenylacetate <-> H2O + NADP(+) + homogentisate in the cytosol. 4-hydroxyphenylacetate,NADPH:oxygen oxidoreductase (1-hydroxylating), no gene assigned.
- NADPH + oxygen + caffeine <-> H2O + NADP(+) + formaldehyde + theophylline in the cytosol. rxn07762, no gene assigned.
- 2 NADPH + 2 oxygen + 2,3-Dihydroflavone <-> 2 H2O + 2 NADP(+) + 3',5'-Dihydroxyflavanone in the cytosol. R10069KEGGR10069, no gene assigned.
- NADPH + oxygen + 4-(Methylnitrosamino)-1-(3-pyridyl)-1-butanol <-> H2O + NADP(+) + alpha-[3-[(Hydroxymethyl)nitrosoamino]propyl]-3-pyridinemethanol in the cytosol. R09425, encoded by (COQ6 [CAALFM_C103550CA] and CAALFM_C501290CA) or (DIT2 [CAALFM_CR04630CA] and DIT1 [CAALFM_CR04640WA]).
- NADPH + oxygen + Cyclophosphamide <-> H2O + NADP(+) + 4-Hydroxycyclophosphamide in the cytosol. rxn11803, encoded by COQ6 [CAALFM_C103550CA] and CAALFM_C501290CA.
- NADPH + oxygen + coniferyl alcohol <-> H2O + NADP(+) + 5-hydroxy-coniferyl-alcohol in the cytosol. coniferyl alcohol 5-hydroxylase, encoded by COQ6 [CAALFM_C103550CA] and CAALFM_C501290CA.
- NADP(+) + D-glucose 6-phosphate -> NADPH + 6-O-phosphono-D-glucono-1,5-lactone in the cytosol. r0466YCM606R00835, encoded by ZWF1 [CAALFM_C108980CA].
- H2O + 6-O-phosphono-D-glucono-1,5-lactone -> 6-Phospho-D-gluconate in the cytosol. r0091YCM606R02035, encoded by CAALFM_C209970CA or SOL3 [CAALFM_CR06700CA].
- H2O + 6-Phospho-D-gluconate -> phosphate + D-gluconate in the cytosol. 6-phosphogluconate phosphatase, no gene assigned.
- ATP + D-gluconate -> ADP + 6-Phospho-D-gluconate in the cytosol. r558iLC915R01737, encoded by CAALFM_C204340CA.
- NADP(+) + 6-Phospho-D-gluconate -> NADPH + CO2 + D-ribulose 5-phosphate in the cytosol. r0889YCM606R01528, encoded by GND1 [CAALFM_C113860CA].
- D-ribulose 5-phosphate -> formate + 2-hydroxy-3-oxobutyl phosphate in the cytosol. r0038YCM606R07281, encoded by RIB3 [CAALFM_C112360CA].
- H2O + N-formylanthranilate <-> formate + anthranilate in the cytosol. R250ANIGERR00988, encoded by CAALFM_C114270WA.
- H2O + S-formylglutathione <-> glutathione + formate in the cytosol. r0987YCM606R00527, encoded by CAALFM_CR09670CA.
- glutathione + 2-Bromoacetaldehyde <-> hydrogen bromide + S-(Formylmethyl)glutathione in the cytosol. 2-bromoacetaldehyde:glutathione S-(formylmethyl)transferase, encoded by URE2 [CAALFM_C204710CA] or GTT13 [CAALFM_C303580CA] or GTT12 [CAALFM_C303600CA] or GTT11 [CAALFM_C303720WA] or GTT1 [CAALFM_C305630WA] or GST2 [CAALFM_C402990CA] or GST1 [CAALFM_C406900WA] or GST3 [CAALFM_CR06460WA].
- glutathione + 1,2-dibromoethane <-> 2 hydrogen bromide + Glutathione episulfonium ion in the cytosol. 1,2-dibromoethane:glutathione ethylenetransferase (episulfonium-forming), encoded by URE2 [CAALFM_C204710CA] or GTT13 [CAALFM_C303580CA] or GTT12 [CAALFM_C303600CA] or GTT11 [CAALFM_C303720WA] or GTT1 [CAALFM_C305630WA] or GST2 [CAALFM_C402990CA] or GST1 [CAALFM_C406900WA] or GST3 [CAALFM_CR06460WA].
- ATP + glutathione + Glutathionylspermine <-> ADP + phosphate + Bis(glutathionyl)spermine in the cytosol. glutathione:glutathionylspermine ligase  (ADP-forming), no gene assigned.
- NADP(+) + Bis(glutathionyl)spermine <-> NADPH + Bis(glutathionyl)spermine disulfide in the cytosol. bis(glutathionyl)spermine:NADP+ oxidoreductase, no gene assigned.
- H2O + S-(2-hydroxyacyl)glutathione <-> glutathione + 2-Hydroxy carboxylate in the cytosol. S-(2-Hydroxyacyl)glutathione hydrolase, encoded by GLO2 [CAALFM_C209260CA].
- ATP + glutathione + aminopropylcadaverine <-> ADP + phosphate + Glutathionylaminopropylcadaverine in the cytosol. glutathione:aminopropylcadaverine ligase (ADP-forming), no gene assigned.
- H2O + Homotrypanothione <-> glutathione + Glutathionylaminopropylcadaverine in the cytosol. glutathione:glutathionylaminopropylcadaverine amidase, encoded by SIR2 [CAALFM_C201330CA] or HST1 [CAALFM_C109050WA] or HST3 [CAALFM_C501340WA] or HST2 [CAALFM_CR01800CA] or CAALFM_C102740CA.
- glutathione + methylglyoxal -> (R)-S-lactoylglutathione in the cytosol. r0697YCM606R02530, encoded by GLO1 [CAALFM_C100500CA].
- H2O + (R)-S-lactoylglutathione -> glutathione + (R)-lactate in the cytosol. r0553YCM606R01736, encoded by GLO2 [CAALFM_C209260CA].
- 3 glutathione + Sulfur <-> 3 S-sulfanylglutathione in the cytosol. R08677, no gene assigned.
- 2 glutathione + L-dehydro-ascorbate <-> L-ascorbate + glutathione disulfide in the cytosol. glutathione:dehydroascorbate oxidoreductase, no gene assigned.
- H2O + oxygen + L-ascorbate <-> oxalate + L-threonate in the cytosol. Ascorbate:oxygen 2,3-oxidoreductase (bond-cleaving), no gene assigned.
- 2 H2O + trichloroacetate <-> oxalate + 3 chloride in the cytosol. RXN9150MetaCyc, no gene assigned.
- H2O + dichloromethane <-> formaldehyde + 2 chloride in the cytosol. DICHLOROMETHANEDEHALOGENASERXNMetaCyc, no gene assigned.
- H2O + oxygen + methanethiol <-> H2O2 + formaldehyde + H2S in the cytosol. Methanethiol:oxygen oxidoreductase, no gene assigned.
- pyruvate + formaldehyde <-> CO2 + acetol in the cytosol. hydroxyacetone synthase, no gene assigned.
- formaldehyde + D-xylulose 5-phosphate -> D-glyceraldehyde 3-phosphate + glycerone in the cytosol. r290ANIDULANSR01440, no gene assigned.
- D-glyceraldehyde 3-phosphate + 2-(1,2-Dihydroxyethyl)-TPP -> thiamin diphosphate + D-xylulose 5-phosphate in the cytosol. D-xylulose-5-phosphate:thiamin diphosphate glycolaldehydetransferase;; alpha,beta-dihydroxyethyl-TPP:D-glyceraldehyde-3-phosphate glycolaldehydetransferase, encoded by TKL1 [CAALFM_C108320WA].
- 2-Methyl-1-hydroxypropyl-ThPP + Enzyme N6-(lipoyl)lysine <-> thiamin diphosphate + [Dihydrolipoyllysine-residue (2-methylpropanoyl)transferase] S-(2-methylpropanoyl)dihydrolipoyllysine in the cytosol. r176iLC915R07600, no gene assigned.
- pyruvate + thiamin diphosphate -> CO2 + 2-(alpha-Hydroxyethyl)thiamine diphosphate in the cytosol. r170iLC915R00014, encoded by ILV2 [CAALFM_C302320WA] or (PDA1 [CAALFM_C407110CA] and PDB1 [CAALFM_C404150CA]) or PDC11 [CAALFM_C406570CA].
- pyruvate + 2-(alpha-Hydroxyethyl)thiamine diphosphate <-> thiamin diphosphate + 2-Acetolactate in the cytosol. r322iLC915R03050, encoded by ILV2 [CAALFM_C302320WA].
- thiamin diphosphate + (S)-3-methyl-2-oxopentanoate -> CO2 + 2-Methyl-1-hydroxybutyl-ThPP in the cytosol. r179iLC915R07603, no gene assigned.
- 2-Methyl-1-hydroxybutyl-ThPP + Enzyme N6-(lipoyl)lysine <-> thiamin diphosphate + [Dihydrolipoyllysine-residue (2-methylpropanoyl)transferase] S-(2-methylbutanoyl)dihydrolipoyllysine in the cytosol. r180iLC915R07604, no gene assigned.
- thiamin diphosphate + [Dihydrolipoyllysine-residue acetyltransferase] S-acetyldihydrolipoyllysine -> Enzyme N6-(lipoyl)lysine + 2-(alpha-Hydroxyethyl)thiamine diphosphate in the cytosol. r171iLC915R03270, encoded by PDA1 [CAALFM_C407110CA] and PDB1 [CAALFM_C404150CA].
- Enzyme N6-(lipoyl)lysine + (R)-3-methyl-2-oxobutanoate <-> CO2 + [Dihydrolipoyllysine-residue (2-methylpropanoyl)transferase] S-(2-methylpropanoyl)dihydrolipoyllysine in the cytosol. r0662iAL1006R01701, no gene assigned.
- (S)-3-methyl-2-oxopentanoate + Enzyme N6-(lipoyl)lysine <-> CO2 + [Dihydrolipoyllysine-residue (2-methylpropanoyl)transferase] S-(2-methylbutanoyl)dihydrolipoyllysine in the cytosol. r0663iAL1006R04225, no gene assigned.
- 2-Oxoadipate + Enzyme N6-(lipoyl)lysine <-> CO2 + [Dihydrolipoyllysine-residue succinyltransferase] S-glutaryldihydrolipoyllysine in the cytosol. r0738iAL1006R01940, encoded by KGD1 [CAALFM_C300880WA].
- CoA + [Dihydrolipoyllysine-residue succinyltransferase] S-glutaryldihydrolipoyllysine -> glutaryl-CoA + Enzyme N6-(dihydrolipoyl)lysine in the cytosol. r0737iAL1006R02571, encoded by KGD2 [CAALFM_CR07420WA].
- glutaryl-CoA + Electron-transferring flavoprotein <-> CO2 + Crotonoyl-CoA + Reduced electron-transferring flavoprotein in the cytosol. GLUTARYLCOADEHYDROGENASERXNMetaCyc, no gene assigned.
- Crotonoyl-CoA + FADH2 -> FAD + butyryl-CoA in the cytosol. R854ANIGERR01175, encoded by PXP2 [CAALFM_C301930WA] or POX1-3 [CAALFM_C301960CA] or POX1 [CAALFM_C603560WA] or CAALFM_CR08920WA.
- NADP(+) + CoA + butanal <-> NADPH + butyryl-CoA in the cytosol. butanal:NADP+ oxidoreductase (CoA-acylating), no gene assigned.
- H2O + butyryl-CoA -> CoA + butyrate in the cytosol. ry94YCM606, no gene assigned.
- ATP + CoA + butyrate -> diphosphate + AMP + butyryl-CoA in the cytosol. R741ANIGERR01176, no gene assigned.
- butyryl-CoA + Acyl-carrier protein -> CoA + Butyryl-[acp] in the cytosol. r1026iAL1006, encoded by FAS1 [CAALFM_C500190CA].
- NAD(+) + Butyryl-[acp] <-> NADH + But-2-enoyl-[acyl-carrier protein] in the cytosol. Butyryl-[acyl-carrier protein]:malonyl-CoA, encoded by FAS1 [CAALFM_C500190CA] or CAALFM_CR04240CA.
- (3R)-3-Hydroxybutanoyl-[acyl-carrier protein] <-> H2O + But-2-enoyl-[acyl-carrier protein] in the cytosol. ry10YCM606, encoded by ACO2 [CAALFM_CR05790CA].
- NADPH + But-2-enoyl-[acyl-carrier protein] -> NADP(+) + Butyryl-[acp] in the cytosol. ry13YCM606, no gene assigned.
- NADPH + (2E)-Octadecenoyl-[acp] <-> NADP(+) + Octadecanoyl-[acyl-carrier protein] in the cytosol. r1241AORYZAE, encoded by FAS1 [CAALFM_C500190CA].
- NADP(+) + 4alpha-Methylzymosterol-4-carboxylate -> NADPH + CO2 + 3-Keto-4-methylzymosterol in the cytosol. r32iLC915R07494, encoded by ERG26 [CAALFM_C406270CA].
- NADPH + 3-Keto-4-methylzymosterol -> NADP(+) + 4alpha-methylzymosterol in the cytosol. r0236YCM606R07495, encoded by ERG27 [CAALFM_CR01140CA].
- NADPH + 3-Oxododecanoyl-[acp] <-> NADP(+) + (R)-3-Hydroxydodecanoyl-[acp] in the cytosol. r1217AORYZAER04964, encoded by (FAS1 [CAALFM_C500190CA] and FAS2 [CAALFM_C304830CA]) or CAALFM_CR04240CA or CAALFM_CR00710CA.
- NADPH + oxygen + 2-methoxy-6-(all-trans-decaprenyl)phenol <-> H2O + NADP(+) + 2-methoxy-6-all trans-decaprenyl-2-methoxy-1,4-benzoquinol in the cytosol. coenzyme Q10 monooxygenase, no gene assigned.
- NADPH + acrolein <-> NADP(+) + propanal in the cytosol. acrolein reductase, no gene assigned.
- NADPH + 3-Oxohexadecanoyl-[acp] <-> NADP(+) + (3R)-3-Hydroxypalmitoyl-[acyl-carrier protein] in the cytosol. r1231AORYZAER04543, encoded by (FAS1 [CAALFM_C500190CA] and FAS2 [CAALFM_C304830CA]) or CAALFM_CR04240CA or CAALFM_CR00710CA.
- NADPH + oxygen + 3-decaprenyl-4-hydroxybenzoate <-> H2O + NADP(+) + 3,4-dihydroxy-5-all-trans-decaprenylbenzoate in the cytosol. RXN9279MetaCyc, no gene assigned.
- NADPH + oxygen + naphthalene <-> H2O + NADP(+) + (1R,2S)-Naphthalene 1,2-oxide in the cytosol. naphthalene, NADPH:oxygen oxidoreductase (RH-hydroxylating or -epoxidizing), encoded by (COQ6 [CAALFM_C103550CA] and CAALFM_C501290CA) or (DIT2 [CAALFM_CR04630CA] and DIT1 [CAALFM_CR04640WA]).
- NADP(+) + 4,5alpha-dihydrocortisone <-> NADPH + cortisone in the cytosol. 4,5alpha-dihydrocortisone:NADP+ delta4-oxidoreductase, no gene assigned.
- NADP(+) + 4,5beta-dihydrocortisone <-> NADPH + cortisone in the cytosol. 17alpha,21-dihydroxy-5beta-pregnane-3,11,20-trione:NADP+ delta4-oxidoreductase, no gene assigned.
- NADPH + oxygen + Benzo[a]pyrene <-> H2O + NADP(+) + Benzo[a]pyrene-9,10-epoxide in the cytosol. Benzpyrene, NADPH:oxygen oxidoreductase (RH-hydroxylating or -epoxidizing), encoded by (COQ6 [CAALFM_C103550CA] and CAALFM_C501290CA) or (DIT2 [CAALFM_CR04630CA] and DIT1 [CAALFM_CR04640WA]).
- NADP(+) + I- + 3-Iodo-L-tyrosine <-> NADPH + 3,5-diiodo-L-tyrosine in the cytosol. NADP+:L-tyrosine oxidoreductase (iodinating), no gene assigned.
- H2O2 + 2 3,5-diiodo-L-tyrosine <-> 2 H2O + T4 + 2-aminoacrylate in the cytosol. Iodide:hydrogen-peroxide oxidoreductase, no gene assigned.
- UDP-alpha-D-glucuronate + T4 <-> UDP + L-thyroxine phenolic beta-D-glucuronide in the cytosol. L-thyroxine phenol UDP-glucuronosyltransferase, no gene assigned.
- UDP-alpha-D-glucuronate + T4 <-> UDP + L-thyroxine acyl beta-D-glucuronide in the cytosol. L-thyroxine acyl UDP-glucuronosyltransferase, no gene assigned.
- H2O + 2-aminoacrylate -> pyruvate + NH3 in the cytosol. 2-Aminoacrylate aminohydrolase, no gene assigned.
- NADP(+) + CoA + pyruvate -> NADPH + CO2 + acetyl-CoA in the cytosol. pyruvate:NADP+ 2-oxidoreductase (CoA-acetylating), no gene assigned.
- 14 NADPH + acetyl-CoA + 7 malonyl-CoA -> 7 H2O + 14 NADP(+) + 7 CoA + 7 CO2 + palmitoyl-CoA in the cytosol. ry1YCM606, encoded by FAS1 [CAALFM_C500190CA] and FAS2 [CAALFM_C304830CA].
- NADPH + 3,4-Dihydroxycinnamaldehyde <-> NADP(+) + Caffeyl alcohol in the cytosol. cinnamyl-alcohol:NADP+ oxidoreductase, no gene assigned.
- NADP(+) + Hexadecanoyl-[acp] -> NADPH + trans-Hexadec-2-enoyl-[acp] in the cytosol. r1234AORYZAER04970, encoded by FAS1 [CAALFM_C500190CA] and FAS2 [CAALFM_C304830CA].
- (3R)-3-Hydroxypalmitoyl-[acyl-carrier protein] <-> H2O + trans-Hexadec-2-enoyl-[acp] in the cytosol. r1232AORYZAER04544, encoded by (FAS1 [CAALFM_C500190CA] and FAS2 [CAALFM_C304830CA]) or CAALFM_CR04240CA.
- H2O + NADP(+) + 2,5-dioxopentanoate -> NADPH + 2-oxoglutarate in the cytosol. 2,5-dioxopentanoate:NADP+ 5-oxidoreductase, encoded by CAALFM_C100410CA or ALD5 [CAALFM_C202970CA] or CAALFM_C702010CA.
- oxygen + 2-oxoglutarate + liquiritigenin -> CO2 + succinate + 3,7,4'-Trihydroxyflavanone in the cytosol. flavanone,2-oxoglutarate:oxygen oxidoreductase (3-hydroxylating), no gene assigned.
- oxygen + 2-oxoglutarate + (+)-dihydrokaempferol <-> H2O + CO2 + succinate + kaempferol in the cytosol. dihydroflavonol,2-oxoglutarate:oxygen oxidoreductase, no gene assigned.
- oxygen + 2-oxoglutarate + dihydromyricetin <-> H2O + CO2 + succinate + myricetin in the cytosol. dihydroflavonol,2-oxoglutarate:oxygen oxidoreductase, no gene assigned.
- oxygen + 2-oxoglutarate + (2R,3R)-pinobanksin <-> H2O + CO2 + succinate + 3,5,7-trihydroxy-2-phenyl-4H-benzopyran-4-one in the cytosol. dihydroflavonol,2-oxoglutarate:oxygen oxidoreductase, no gene assigned.
- oxygen + 2-oxoglutarate + thebaine <-> CO2 + succinate + formaldehyde + oripavine in the cytosol. thebaine,2-oxoglutarate:oxygen oxidoreductase (3-O-demethylating), no gene assigned.
- oxygen + 2-oxoglutarate + Procollagen L-proline <-> CO2 + succinate + Procollagen trans-3-hydroxy-L-proline in the cytosol. Procollagen-L-proline,2-oxoglutarate:oxygen oxidoreductase (3-hydroxylating), no gene assigned.
- oxygen + 2-oxoglutarate + trans-feruloyl-CoA <-> CO2 + succinate + 6'-hydroxyferuloyl-CoA in the cytosol. 4-feruloyl 2'-hydroxylase, no gene assigned.